A KEGG ortholog group

## Pathways
  Cushing syndrome (map04934)

## Functional classification
  KEGG Orthology (KO) > Brite Hierarchies > Protein families: genetic information processing > Chromosome and associated proteins
  Chromosome and associated proteins > Eukaryotic type > Histone modification proteins > HMT complexes > COMPASS/SET1 complex
  Chromosome and associated proteins > Eukaryotic type > Histone modification proteins > HMT complexes > MLL-HCF complex
  Chromosome and associated proteins > Eukaryotic type > Histone modification proteins > HMT complexes > MLL3/MLL4 complex

Name of this ortholog: Set1/Ash2 histone methyltransferase complex subunit ASH2
KEGG ortholog K14964
Symbol: ASH2

## Genes in model organisms
  Homo sapiens (human): ASH2L
  Mus musculus (house mouse): Ash2l
  Drosophila melanogaster (fruit fly): ash2
  Caenorhabditis elegans (nematode): ash-2
  Arabidopsis thaliana (thale cress): TRO
  Rattus norvegicus (rat): Ash2l
  Danio rerio (zebrafish): ash2l
  Oryza sativa japonica (Japanese rice): 4349761, 4351479

## References
  Wysocka J et al. Human Sin3 deacetylase and trithorax-related Set1/Ash2 histone H3-K4 methyltransferase are tethered together selectively by the cell-proliferation factor HCF-1. Genes Dev 17:896-911 (2003) doi:10.1101/gad.252103
  Cheng MK and Shearn A. The direct interaction between ASH2, a Drosophila trithorax group protein, and SKTL, a nuclear phosphatidylinositol 4-phosphate 5-kinase, implies a role for phosphatidylinositol 4,5-bisphosphate in maintaining transcriptionally active chromatin. Genetics 167:1213-23 (2004) doi:10.1534/genetics.103.018721
  Ikegawa S et al. Cloning and characterization of ASH2L and Ash2l, human and mouse homologs of the Drosophila ash2 gene. Cytogenet Cell Genet 84:167-72 (1999) doi:10.1159/000015248
